MNXR108363: actinomycin lactonohydrolase

Reaction: actinomycin + H2O = actinomyc-D monolactone
Not balanced or not checked.
EC numbers: 3.1.1.39 (actinomycin lactonase)

The same reaction in each source database:
- KEGG R03711 (actinomycin lactonohydrolase): Actinomycin + H2O <=> Actinomycinic monolactone
- ModelSEED rxn06462 (Actinomycin lactonohydrolase; R03711; actinomycin lactonase; actinomycin lactonohydrolase): H2O + Actinomycin = Actinomycinic monolactone
